# alkylated DNA repair protein alkB homolog 6
KEGG ortholog K10768
Symbol: ALKBH6
EC: 1.14.11.-

Functional classification:
  KEGG Orthology (KO) > Not Included in Pathway or Brite > Unclassified: metabolism > Enzymes with EC numbers

Genes in model organisms:
  Homo sapiens (human): ALKBH6
  Mus musculus (house mouse): Alkbh6
  Drosophila melanogaster (fruit fly): CG6144
  Caenorhabditis elegans (nematode): B0564.2
  Arabidopsis thaliana (thale cress): AT4G20350
  Rattus norvegicus (rat): Alkbh6
  Danio rerio (zebrafish): alkbh6
  Oryza sativa japonica (Japanese rice): 4348649

References:
  Kernstock S et al. Lysine methylation of VCP by a member of a novel human protein methyltransferase family. Nat Commun 3:1038 (2012) doi:10.1038/ncomms2041
